BRD3
Type: protein
Organism: Homo sapiens
Identifier: Q15059
Protein name: Bromodomain-containing protein 3

Curated causal relations that act on it:
BRD7 (Bromodomain-containing protein 7) increases the expression of BRD3 by transcriptional regulation (indirect).
  Evidence (PMID 12600283; Homo sapiens, nasopharyngeal carcinoma cell): BRD7 protein could respectively interact with proteins, BRD2 and BRD3, and BRD7 could up-regulate the expression levels of BRD2 and BRD3 genes in mRNA level to some extent.

2-[(4S)-6-(4-chlorophenyl)-8-methoxy-1-methyl-4H-[1,2,4]triazolo[4,3-a][1,4]benzodiazepin-4-yl]-N-ethylacetamide (chemical) down-regulates the activity of BRD3 by chemical inhibition.
  Evidence (PMID 24015967; in vitro): This paper describes the discovery and structure-activity relationships (SAR) of potent benzodiazepine inhibitors that disrupt the function of the BET family of bromodomains (BRD2, BRD3, and BRD4). This work has yielded a potent, selective compound I-BET762 that is now under evaluation

2-[(9S)-7-(4-Chlorophenyl)-4,5,13-trimethyl-3-thia-1,8,11,12-tetrazatricyclo[8.3.0.02,6]trideca-2(6),4,7,10,12-pentaen-9-yl]-N-[8-[[2-[2-(2,6-dioxopiperidin-3-yl)-1,3-dioxoisoindol-4-yl]oxyacetyl]amino]octyl]acetamide (chemical) down-regulates the quantity of BRD3 by chemical inhibition.
  Evidence (PMID 29764999; Homo sapiens): DBET6 induces efficient degradation of BET proteins and inhibits the proliferation of GBM cells

CID 132010322 (chemical) down-regulates the activity of BRD3 by chemical inhibition.
  Evidence (PMID 31969702; Homo sapiens): ABBV-744 potently inhibited the BD2 domain of BET family proteins with more than 290× selectivity relative to the BD1 domains of BRD2, BRD3 and BRD4

JQ1 (chemical) down-regulates the activity of BRD3 by chemical inhibition.
  Evidence (PMID 20871596; in vitro): Enantiomerically pure (+)-JQ1 bound with a Kd of about 50 nM and 90 nM to the first and second bromodomains of BRD4, respectively (Fig. 1c, Supplementary Table 3). Comparable binding to both domains of BRD3 was observed, whereas the first bromodomains of BRDT and BRD2 revealed about 3-fold weaker binding. Here, we present a first, thoroughly characterized inhibitor of the BET-family of bromodomains.